Peptidoglycan biosynthesis in Glaesserella parasuis serovar 5 (strain SH0165) (Haemophilus parasuis)

Class: Cell wall biogenesis

Member: D-alanine--D-alanine ligase, gene ddl (HAPS_0121), UniProt B8F3B8, EC 6.3.2.4
  2 D-alanine + ATP = D-alanyl-D-alanine + ADP + phosphate + H(+) [RHEA:11224]
  Cofactors: Mg(2+), Mn(2+)
  Location: Cytoplasm
  Evidence for the pathway: by sequence model
Member: Phospho-N-acetylmuramoyl-pentapeptide-transferase, gene mraY (HAPS_0116), UniProt B8F3B3, EC 2.7.8.13
  UDP-N-acetyl-alpha-D-muramoyl-L-alanyl-gamma-D-glutamyl-meso-2,6-diaminopimeloyl-D-alanyl-D-alanine + di-trans,octa-cis-undecaprenyl phosphate = di-trans,octa-cis-undecaprenyl diphospho-N-acetyl-alpha-D-muramoyl-L-alanyl-D-glutamyl-meso-2,6-diaminopimeloyl-D-alanyl-D-alanine + UMP [RHEA:28386]
  Cofactors: Mg(2+)
  Location: Cell inner membrane; Multi-pass membrane protein
  Function: Catalyzes the initial step of the lipid cycle reactions in the biosynthesis of the cell wall peptidoglycan: transfers peptidoglycan precursor phospho-MurNAc-pentapeptide from UDP-MurNAc-pentapeptide onto the lipid carrier undecaprenyl phosphate, yielding undecaprenyl-pyrophosphoryl-MurNAc-pentapeptide, known as lipid I.
  Evidence for the pathway: by sequence model
Member: UDP-N-acetylglucosamine 1-carboxyvinyltransferase, gene murA (HAPS_0739), UniProt B8F4Y1, EC 2.5.1.7
  phosphoenolpyruvate + UDP-N-acetyl-alpha-D-glucosamine = UDP-N-acetyl-3-O-(1-carboxyvinyl)-alpha-D-glucosamine + phosphate [RHEA:18681]
  Location: Cytoplasm
  Evidence for the pathway: by sequence model
Member: UDP-N-acetylmuramate--L-alanine ligase, gene murC (HAPS_0120), UniProt B8F3B7, EC 6.3.2.8
  UDP-N-acetyl-alpha-D-muramate + L-alanine + ATP = UDP-N-acetyl-alpha-D-muramoyl-L-alanine + ADP + phosphate + H(+) [RHEA:23372]
  Location: Cytoplasm
  Function: Cell wall formation.
  Evidence for the pathway: by sequence model
Member: UDP-N-acetylglucosamine--N-acetylmuramyl-(pentapeptide) pyrophosphoryl-undecaprenol N-acetylglucosamine transferase, gene murG (HAPS_0119), UniProt B8F3B6, EC 2.4.1.227
  di-trans,octa-cis-undecaprenyl diphospho-N-acetyl-alpha-D-muramoyl-L-alanyl-D-glutamyl-meso-2,6-diaminopimeloyl-D-alanyl-D-alanine + UDP-N-acetyl-alpha-D-glucosamine = di-trans,octa-cis-undecaprenyl diphospho-[N-acetyl-alpha-D-glucosaminyl-(1->4)]-N-acetyl-alpha-D-muramoyl-L-alanyl-D-glutamyl-meso-2,6-diaminopimeloyl-D-alanyl-D-alanine + UDP + H(+) [RHEA:31227]
  Location: Cell inner membrane; Peripheral membrane protein; Cytoplasmic side
  Function: Cell wall formation. Catalyzes the transfer of a GlcNAc subunit on undecaprenyl-pyrophosphoryl-MurNAc-pentapeptide (lipid intermediate I) to form undecaprenyl-pyrophosphoryl-MurNAc-(pentapeptide)GlcNAc (lipid intermediate II).
  Evidence for the pathway: by sequence model
Member: Glutamate racemase, gene murI (HAPS_1881), UniProt B8F7R8, EC 5.1.1.3
  L-glutamate = D-glutamate [RHEA:12813]
  Function: Provides the (R)-glutamate required for cell wall biosynthesis.
  Evidence for the pathway: by sequence model
